MNXR177446: RXN-9200.c

Reaction: ecgonine methyl ester (MNXM1104153) = 2-carbomethoxy-3-tropinone (MNXM1372616)
Not balanced or not checked.
Compounds:
- ecgonine methyl ester (MNXM1104153; chebi:59908), C10H18NO3, charge 1, SMILES COC(=O)[C@@H]1[C@H]2CC[C@@H](C[C@@H]1O)[NH+]2C
- 2-carbomethoxy-3-tropinone (MNXM1372616; seedM:cpd25834), C10H16NO3, charge 1, SMILES COC(=O)C1=C(O)C[C@@H]2CC[C@H]1[NH+]2C

The same reaction in each source database:
- ModelSEED rxn25442 (RXN-9200.c): 2 H+ + 2-carbomethoxy-3-tropinone = Methyl ecgonine
